VID22 Scer binds to G-quadruplex (G4) DNA
Organism: Saccharomyces cerevisiae S288C
Type: Gene Ontology causal activity model

Activities:
1. G-quadruplex DNA binding, enabled by VID22 [direct assay: PMID 34871443]

Gene products: VID22